indican biosynthesis

Organisms with evidence: Pseudomonas putida F1, Pseudomonas sp. NCIB9816-4
Source: MetaCyc

Steps:
1. indole + oxygen + NADH + H+ => cis-indole-2,3-dihydrodiol + NAD+ (EC 1.13.11.-; RXN-9819)
   enzyme: indole 1,2-dioxygenase, gene not recorded (protein naphthalene 1,2-dioxygenase complex oxygenase component β subunit + naphthalene 1,2-dioxygenase complex oxygenase component α subunit + naphthalene 1,2-dioxygenase complex ferredoxin component + naphthalene 1,2-dioxygenase complex ferredoxin reductase component)
   enzyme: indole 2,3-dioxygenase [Pseudomonas putida], encoded by cmtAa (CBP06_10610) + cmtAb (CBP06_10605) + cmtAc (CBP06_10600) + cmtAd (CBP06_10585)
   enzyme: indole 1,2-dioxygenase [Pseudomonas sp. NCIB9816-4], encoded by nahAa, nahAb, nahAc, nahAd
2. cis-indole-2,3-dihydrodiol => indoxyl + H2O (RXN-9818; spontaneous)
3. UDP-α-D-glucose + indoxyl => H+ + indican + UDP (EC 2.4.1.220; 2.4.1.220-RXN)
   enzyme: indoxyl-UDPG glucosyltransferase, gene not recorded

Genes (8): cmtAa, cmtAb, cmtAc, cmtAd, nahAa, nahAb, nahAc, nahAd

Identifier: PWY-6068
Pathway class: Secondary Metabolite Biosynthesis
Expected taxonomic range: Viridiplantae
Expected taxonomic range: Viridiplantae
